Reaction: NADH (MNXM10) + H(+) (MNXM1) + 3-oxo-(7Z,10Z,13Z,16Z,19Z)-docosapentaenoyl-CoA (MNXM730960) = NAD(+) (MNXM8) + (3R)-hydroxy-(7Z,10Z,13Z,16Z,19Z)-docosapentaenoyl-CoA (MNXM97393)
Mass and charge balanced.
Compounds:
- NADH (MNXM10; chebi:57945), C21H27N7O14P2, charge -2, SMILES NC(=O)C1=CN([C@@H]2O[C@H](COP(=O)([O-])OP(=O)([O-])OC[C@H]3O[C@@H](N4C=NC5=C4N=CN=C5N)[C@H](O)[C@@H]3O)[C@@H](O)[C@H]2O)C=CC1
- H(+) (MNXM1; mnx:PROTON), H, charge 1, SMILES [H+]
- 3-oxo-(7Z,10Z,13Z,16Z,19Z)-docosapentaenoyl-CoA (MNXM730960; chebi:73863), C43H62N7O18P3S, charge -4, SMILES CC/C=C\C/C=C\C/C=C\C/C=C\C/C=C\CCCC(=O)CC(=O)SCCNC(=O)CCNC(=O)[C@H](O)C(C)(C)COP(=O)([O-])OP(=O)([O-])OC[C@H]1O[C@@H](N2C=NC3=C2N=CN=C3N)[C@H](O)[C@@H]1OP(=O)([O-])[O-]
- NAD(+) (MNXM8; chebi:57540), C21H26N7O14P2, charge -1, SMILES NC(=O)C1=CC=C[N+]([C@@H]2O[C@H](COP(=O)([O-])OP(=O)([O-])OC[C@H]3O[C@@H](N4C=NC5=C4N=CN=C5N)[C@H](O)[C@@H]3O)[C@@H](O)[C@H]2O)=C1
- (3R)-hydroxy-(7Z,10Z,13Z,16Z,19Z)-docosapentaenoyl-CoA (MNXM97393; chebi:76460), C43H64N7O18P3S, charge -4, SMILES CC/C=C\C/C=C\C/C=C\C/C=C\C/C=C\CCC[C@@H](O)CC(=O)SCCNC(=O)CCNC(=O)[C@H](O)C(C)(C)COP(=O)([O-])OP(=O)([O-])OC[C@H]1O[C@@H](N2C=NC3=C2N=CN=C3N)[C@H](O)[C@@H]1OP(=O)([O-])[O-]

The same reaction in each source database:
- ModelSEED: NADH + H+ + 3-oxo-docosapentaenoyl-CoA = NAD + 3-hydroxy-docosapentaenoyl-CoA

Names: RXN-13443.c.plantexp.NAD_NADH; 3-oxoacyl-[acyl-carrier-protein] reductase
EC numbers: 1.1.1.100 (3-oxoacyl-[acyl-carrier-protein] reductase)
Source identifiers: ModelSEED rxn37628
MetaNetX MNXR182421
